9 reactions in ModelSEED biochemistry, ordered through shared intermediates.

1. dihydronicotinamide adenine dinucleotide-coenzyme Q reductase (rxn08975): NADH + H+ + Ubiquinone-8 => NAD + Ubiquinol-8. EC 1.6.5.2, 1.6.5.3, 1.6.5.9
2. ubiquinol oxidase (rxn12494): O2 [inside] + 4 H+ [inside] + 2 Ubiquinol-8 [inside] => 2 H2O [inside] + 4 H+ [outside] + 2 Ubiquinone-8 [inside]. EC 1.10.3.-
3. dihydronicotinamide adenine dinucleotide-coenzyme Q reductase (rxn20240): NADH + H+ + Ubiquinones <=> NAD + Ubiquinols. EC 1.6.5.-, 1.6.5.3, 1.6.5.9
4. ubiquinol oxidase (rxn26291): O2 [inside] + 4 H+ [inside] + 2 Ubiquinols [inside] <=> 2 H2O [inside] + 4 H+ [outside] + 2 Ubiquinones [inside]. EC 1.10.3.-, 7.1.1.g
5. Complex I dehydrogenase (rxn37688): NADH [inside] + 5 H+ [inside] + Ubiquinones [inside] <=> NAD [inside] + 4 H+ [outside] + Ubiquinols [inside]. EC 1.6.5.3, 7.1.1.2
6. dihydronicotinamide adenine dinucleotide-coenzyme Q reductase (rxn36772): NADH + H+ + Ubiquinone-9 => NAD + ubiquinol(9). EC 1.6.5.2, 1.6.5.3
7. ubiquinol oxidase (rxn37452): O2 [inside] + 4 H+ [inside] + 2 ubiquinol(9) [inside] => 2 H2O [inside] + 4 H+ [outside] + 2 Ubiquinone-9 [inside]. EC 1.10.3.-
8. dihydronicotinamide adenine dinucleotide-coenzyme Q reductase (rxn36773): NADH + H+ + Ubidecarenone => NAD + ubiquinol(10). EC 1.6.5.2, 1.6.5.3
9. ubiquinol oxidase (rxn37453): O2 [inside] + 4 H+ [inside] + 2 ubiquinol(10) [inside] => 2 H2O [inside] + 4 H+ [outside] + 2 Ubidecarenone [inside]. EC 1.10.3.-

The MetaCyc pathway above is NADH to cytochrome bd oxidase electron transfer I.
Classes: Aerobic Respiration; Electron Transfer; ; Generation of Precursor Metabolite and Energy
Contains: NADH to cytochrome bd oxidase electron transfer II